TBE 31
Rattus norvegicus, Comparative Toxicogenomics Database, MeSH C531972

Effects on cell and tissue processes:
- TBE 31 inhibits the reaction [Aflatoxin B1 results in increased cell population proliferation], in Liver (PMID 21361338)
